MNXR202111: reaction in the MetaNetX namespace

Reaction: (1'E,3'E)-5-(3,3-dimethyloxiran-2-yl)-3-methylhexa-1,3-dienyl-quinolinone B = aspoquinolone B
Mass and charge balanced.

The same reaction in each source database:
- MetaCyc RXN-23355: (2E,4E)-1-(3,3-dimethyloxiran-2-yl)-3-methylhex-2,4-dien-6-yl-quinolinone B => aspoquinolone B
- Rhea 74515: (1'E,3'E)-5-(3,3-dimethyloxiran-2-yl)-3-methylhexa-1,3-dienyl-quinolinone B = aspoquinolone B
